Mitochondria;Nuclear bodies
Organism: Homo sapiens
Source: HPA subcellular, main location

Members (3):
BOLA3, MRPL36, NUDT9